SPIKE map: Apoptosis Anti-Apoptosis Network (part 2 of 2)

Organism: Homo sapiens

Apoptosis is a mode of cell death that plays an important role in both pathological and physiological processes. When cells exposed to a trigger (apoptotic stimulus), the apoptotic cascade starts. There are several proteins involved in cell survival, proliferation, and protection from apoptosis. When a cell is attacked by an apoptotic stimulus, the cell responds first by activating anti-apoptotic mechanisms, which may or may not be followed by apoptosis. Whether or not a cell undergoes proliferation, the survival, or apoptosis, appears to involve a balance between the two mechanisms. The most investigated is the role of the transcription factor NFkB, and its regulated proteins in protecting the cells from TNF-induced apoptosis. Lately also additional proteins that attenuate various apoptotic signals were identified (AKT proteins, STAT3, transforming growth factor-beta1, and others).

101. Regulation_of_PDPK1_on_AKT1_using_Phosphorylation (phosphorylation): NonActive_AKT1 => Active_AKT1
   catalyst: Active_PDPK1
102. Regulation_of_MAPK3_on_DAPK1_using_Phosphorylation (phosphorylation): NonActive_DAPK1 => Active_DAPK1
   catalyst: Active_MAPK3
103. Regulation_of_DAPK1_on_DAPK1_using_Phosphorylation (phosphorylation): NonActive_DAPK1 => Active_DAPK1
   inhibitor: Active_DAPK1
104. Regulation_of_DAPK1_on_MAPK3_using_Phosphorylation (phosphorylation): NonActive_MAPK3 => Active_MAPK3
   inhibitor: Active_DAPK1
105. Regulation_of_DAPK1_on_MAPK1_using_Phosphorylation (phosphorylation): NonActive_MAPK1 => Active_MAPK1
   inhibitor: Active_DAPK1
106. Regulation_of_BID_on_BAK1_using_Physical Interaction (conformational transition): NonActive_BAK1 => Active_BAK1
   catalyst: Active_BID
107. Regulation_of_CASP9_on_CASP3_using_Proteolytic Processing (degradation): NonActive_CASP3 => Active_CASP3
   catalyst: Active_CASP9
108. Regulation_of_BID_on_BAX_using_Physical Interaction (conformational transition): NonActive_BAX => Active_BAX
   catalyst: Active_BID
109. Regulation_of_APAF1_on_CASP9_using_Physical Interaction (conformational transition): NonActive_CASP9 => Active_CASP9
   catalyst: Active_APAF1
110. Regulation_of_DIABLO_on_XIAP_using_Physical Interaction (conformational transition): NonActive_XIAP => Active_XIAP
   inhibitor: Active_DIABLO
111. Regulation_of_CASP8_on_CASP3_using_Proteolytic Processing (degradation): NonActive_CASP3 => Active_CASP3
   catalyst: Active_CASP8
112. Regulation_of_FADD_on_CASP8_using_Physical Interaction (conformational transition): NonActive_CASP8 => Active_CASP8
   catalyst: Active_FADD
113. Regulation_of_RIPK1_on_IKK_using_Physical Interaction (conformational transition): NonActive_IKK complex => Active_IKK complex
   catalyst: Active_RIPK1
114. Regulation_of_RIPK1_on_FADD_using_Physical Interaction (conformational transition): NonActive_FADD => Active_FADD
   catalyst: Active_RIPK1
115. Regulation_of_MAPK3_on_BCL2L11_using_Phosphorylation (phosphorylation): NonActive_BCL2L11 => Active_BCL2L11
   inhibitor: Active_MAPK3
116. Regulation_of_PTEN_on_PI3K_using_Physical Interaction (conformational transition): NonActive_Class I phosphoinositide-3-kinase => Active_Class I phosphoinositide-3-kinase
   inhibitor: Active_PTEN
117. Regulation_of_SIRT1_on_NFkB_using_Deacetylation: NonActive_Nuclear factor kappa-B => Active_Nuclear factor kappa-B
   inhibitor: Active_SIRT1
118. Regulation_of_CASP8_on_CASP7_using_Other: NonActive_CASP7 => Active_CASP7
   catalyst: Active_CASP8
119. Regulation_of_CASP8_on_BID_using_Proteolytic Processing (degradation): NonActive_BID => Active_BID
   catalyst: Active_CASP8
120. Regulation_of_BAD_on_CYCS_using_Indirect: NonActive_CYCS => Active_CYCS
   catalyst: Active_BAD
121. Regulation_of_BAK1_on_CYCS_using_Indirect: NonActive_CYCS => Active_CYCS
   catalyst: Active_BAK1
122. Regulation_of_BAX_on_HTRA2_using_Indirect: NonActive_HTRA2 => Active_HTRA2
   catalyst: Active_BAX
123. Regulation_of_BMF_on_BCL2L2_using_Physical Interaction (conformational transition): NonActive_BCL2L2 => Active_BCL2L2
   inhibitor: Active_BMF
124. Regulation_of_MAP2K3_on_MAPK14_using_Phosphorylation (phosphorylation): NonActive_MAPK14 => Active_MAPK14
   catalyst: Active_MAP2K3
125. Regulation_of_DDIT3_on_JUND_using_Physical Interaction (conformational transition): NonActive_JUND => Active_JUND
   catalyst: Active_DDIT3
126. Regulation_of_ATM_on_BID_using_Phosphorylation (phosphorylation): NonActive_BID => Active_BID
   catalyst: Active_ATM
127. Regulation_of_MAP3K5_on_MAP2K3_using_Phosphorylation (phosphorylation): NonActive_MAP2K3 => Active_MAP2K3
   catalyst: Active_MAP3K5
128. Regulation_of_MAPK14_on_MAPK3_using_Physical Interaction (conformational transition): NonActive_MAPK3 => Active_MAPK3
   inhibitor: Active_MAPK14
129. Regulation_of_MAPK8_on_BMF_using_Phosphorylation (phosphorylation): NonActive_BMF => Active_BMF
   catalyst: Active_MAPK8
130. Regulation_of_PI3K_on_PDPK1_using_Phosphorylation (phosphorylation): NonActive_PDPK1 => Active_PDPK1
   catalyst: Active_Class I phosphoinositide-3-kinase
131. Regulation_of_MAPK8IP1_on_MAPK8_using_Physical Interaction (conformational transition): NonActive_MAPK8 => Active_MAPK8
   catalyst: Active_MAPK8IP1
132. Regulation_of_MAPK8_on_BAX_using_Phosphorylation (phosphorylation): NonActive_BAX => Active_BAX
   catalyst: Active_MAPK8
133. Regulation_of_CASP3_on_PARP1_using_Proteolytic Processing (degradation): NonActive_PARP1 => Active_PARP1
   inhibitor: Active_CASP3
134. Regulation_of_AKT1_on_CDKN1B_using_Phosphorylation (phosphorylation): NonActive_CDKN1B => Active_CDKN1B
   inhibitor: Active_AKT1
135. Regulation_of_HSPA1A_on_apoptosome_using_Physical Interaction (conformational transition): NonActive_APAF1-CASP9 precursor => Active_APAF1-CASP9 precursor
   inhibitor: Active_HSPA1A
136. Regulation_of_TNFAIP3_on_IKK_using_Physical Interaction (conformational transition): NonActive_IKK complex => Active_IKK complex
   inhibitor: Active_TNFAIP3
137. Regulation_of_MAPK3_on_STAT3_using_Phosphorylation (phosphorylation): NonActive_STAT3 => Active_STAT3
   catalyst: Active_MAPK3
138. Regulation_of_BAX_on_AIFM1_using_Indirect: NonActive_AIFM1 => Active_AIFM1
   catalyst: Active_BAX
139. Regulation_of_BAX_on_CYCS_using_Indirect: NonActive_CYCS => Active_CYCS
   catalyst: Active_BAX
140. Regulation_of_BIRC5_on_CASP7_using_Physical Interaction (conformational transition): NonActive_CASP7 => Active_CASP7
   inhibitor: Active_BIRC5
141. Regulation_of_BIRC5_on_CASP3_using_Physical Interaction (conformational transition): NonActive_CASP3 => Active_CASP3
   inhibitor: Active_BIRC5
142. Regulation_of_CASP2_on_DIABLO_using_Other: NonActive_DIABLO => Active_DIABLO
   catalyst: Active_CASP2
143. Regulation_of_PRKCA_on_MAPK3_using_Indirect: NonActive_MAPK3 => Active_MAPK3
   catalyst: Active_PRKCA
144. Regulation_of_CASP3_on_CASP9_using_Proteolytic Processing (degradation): NonActive_CASP9 => Active_CASP9
   catalyst: Active_CASP3
145. Regulation_of_BCL2_on_BAX_using_Other: NonActive_BAX => Active_BAX
   inhibitor: Active_BCL2
146. Regulation_of_DAPK1_on_CDKN2A_using_Indirect: NonActive_CDKN2A => Active_CDKN2A
   catalyst: Active_DAPK1
147. Regulation_of_BCL2L1_on_BAX_using_Physical Interaction (conformational transition): NonActive_BAX => Active_BAX
   inhibitor: Active_BCL2L1
148. Regulation_of_MAPK8_on_EGR1_using_N/A: NonActive_EGR1 => Active_EGR1
   catalyst: Active_MAPK8
149. Regulation_of_MAPK9_on_EGR1_using_N/A: NonActive_EGR1 => Active_EGR1
   catalyst: Active_MAPK9
150. Regulation_of_MAPK10_on_EGR1_using_N/A: NonActive_EGR1 => Active_EGR1
   catalyst: Active_MAPK10
151. Regulation_of_MAPK4_on_DAPK1_using_Phosphorylation (phosphorylation): NonActive_DAPK1 => Active_DAPK1
   catalyst: Active_MAPK4
152. Regulation_of_MAPK6_on_DAPK1_using_Phosphorylation (phosphorylation): NonActive_DAPK1 => Active_DAPK1
   catalyst: Active_MAPK6
153. Regulation_of_MAPK7_on_DAPK1_using_Phosphorylation (phosphorylation): NonActive_DAPK1 => Active_DAPK1
   catalyst: Active_MAPK7
154. Regulation_of_DAPK1_on_MAPK4_using_Physical Interaction (conformational transition): NonActive_MAPK4 => Active_MAPK4
   inhibitor: Active_DAPK1
155. Regulation_of_DAPK1_on_MAPK6_using_Physical Interaction (conformational transition): NonActive_MAPK6 => Active_MAPK6
   inhibitor: Active_DAPK1
156. Regulation_of_DAPK1_on_MAPK7_using_Physical Interaction (conformational transition): NonActive_MAPK7 => Active_MAPK7
   inhibitor: Active_DAPK1
157. Regulation_of_DAPK1_on_MAPK1_using_Physical Interaction (conformational transition): NonActive_MAPK1 => Active_MAPK1
   inhibitor: Active_DAPK1
158. Regulation_of_DAPK1_on_MAPK3_using_Physical Interaction (conformational transition): NonActive_MAPK3 => Active_MAPK3
   inhibitor: Active_DAPK1
159. Regulation_of_HRAS_on_RAF1_using_Physical Interaction (conformational transition): NonActive_RAF1 => Active_RAF1
   catalyst: Active_HRAS
160. Regulation_of_NRAS_on_RAF1_using_Physical Interaction (conformational transition): NonActive_RAF1 => Active_RAF1
   catalyst: Active_NRAS
161. Regulation_of_KRAS_on_RAF1_using_Physical Interaction (conformational transition): NonActive_RAF1 => Active_RAF1
   catalyst: Active_KRAS
162. Regulation_of_GSPT1_on_NAIP_using_Physical Interaction (conformational transition): NonActive_NAIP => Active_NAIP
   inhibitor: Active_GSPT1
163. Regulation_of_GSPT1_on_BIRC2_using_Physical Interaction (conformational transition): NonActive_BIRC2 => Active_BIRC2
   inhibitor: Active_GSPT1
164. Regulation_of_GSPT1_on_BIRC3_using_Physical Interaction (conformational transition): NonActive_BIRC3 => Active_BIRC3
   inhibitor: Active_GSPT1
165. Regulation_of_GSPT1_on_XIAP_using_Physical Interaction (conformational transition): NonActive_XIAP => Active_XIAP
   inhibitor: Active_GSPT1
166. Regulation_of_GSPT1_on_BIRC5_using_Physical Interaction (conformational transition): NonActive_BIRC5 => Active_BIRC5
   inhibitor: Active_GSPT1
167. Regulation_of_GSPT1_on_BIRC6_using_Physical Interaction (conformational transition): NonActive_BIRC6 => Active_BIRC6
   inhibitor: Active_GSPT1
168. Regulation_of_GSPT1_on_BIRC7_using_Physical Interaction (conformational transition): NonActive_BIRC7 => Active_BIRC7
   inhibitor: Active_GSPT1
169. Regulation_of_GSPT1_on_BIRC8_using_Physical Interaction (conformational transition): NonActive_BIRC8 => Active_BIRC8
   inhibitor: Active_GSPT1
170. Regulation_of_DUSP1_on_MAPK8_using_Dephosphorylation (dephosphorylation): NonActive_MAPK8 => Active_MAPK8
   inhibitor: Active_DUSP1
171. Regulation_of_DUSP1_on_MAPK9_using_Dephosphorylation (dephosphorylation): NonActive_MAPK9 => Active_MAPK9
   inhibitor: Active_DUSP1
172. Regulation_of_DUSP1_on_MAPK10_using_Dephosphorylation (dephosphorylation): NonActive_MAPK10 => Active_MAPK10
   inhibitor: Active_DUSP1
173. Regulation_of_AKT1_on_MAP3K11_using_N/A: NonActive_MAP3K11 => Active_MAP3K11
   inhibitor: Active_AKT1
174. Regulation_of_AKT2_on_MAP3K11_using_N/A: NonActive_MAP3K11 => Active_MAP3K11
   inhibitor: Active_AKT2
175. Regulation_of_AKT3_on_MAP3K11_using_N/A: NonActive_MAP3K11 => Active_MAP3K11
   inhibitor: Active_AKT3
176. Regulation_of_PIK3CA_on_AKT1_using_Other: NonActive_AKT1 => Active_AKT1
   catalyst: Active_PIK3CA
177. Regulation_of_PIK3CA_on_AKT2_using_Other: NonActive_AKT2 => Active_AKT2
   catalyst: Active_PIK3CA
178. Regulation_of_PIK3CA_on_AKT3_using_Other: NonActive_AKT3 => Active_AKT3
   catalyst: Active_PIK3CA
179. Regulation_of_AKT1_on_MAP3K1_using_Phosphorylation (phosphorylation): NonActive_MAP3K1 => Active_MAP3K1
   inhibitor: Active_AKT1
180. Regulation_of_AKT2_on_MAP3K1_using_Phosphorylation (phosphorylation): NonActive_MAP3K1 => Active_MAP3K1
   inhibitor: Active_AKT2
181. Regulation_of_AKT3_on_MAP3K1_using_Phosphorylation (phosphorylation): NonActive_MAP3K1 => Active_MAP3K1
   inhibitor: Active_AKT3
182. Regulation_of_NFKBIA_on_NFkB_using_Physical Interaction (conformational transition): NonActive_Nuclear factor kappa-B => Active_Nuclear factor kappa-B
   inhibitor: Active_NFKBIA
183. Regulation_of_NFKBIB_on_NFkB_using_Physical Interaction (conformational transition): NonActive_Nuclear factor kappa-B => Active_Nuclear factor kappa-B
   inhibitor: Active_NFKBIB
184. Regulation_of_NFKBIE_on_NFkB_using_Physical Interaction (conformational transition): NonActive_Nuclear factor kappa-B => Active_Nuclear factor kappa-B
   inhibitor: Active_NFKBIE
185. Regulation_of_NFKBIZ_on_NFkB_using_Physical Interaction (conformational transition): NonActive_Nuclear factor kappa-B => Active_Nuclear factor kappa-B
   inhibitor: Active_NFKBIZ
186. Regulation_of_NFKBID_on_NFkB_using_Physical Interaction (conformational transition): NonActive_Nuclear factor kappa-B => Active_Nuclear factor kappa-B
   inhibitor: Active_NFKBID
187. Regulation_of_IKK_on_NFKBIA_using_Phosphorylation (phosphorylation): NonActive_NFKBIA => Active_NFKBIA
   inhibitor: Active_IKK complex
188. Regulation_of_IKK_on_NFKBIB_using_Phosphorylation (phosphorylation): NonActive_NFKBIB => Active_NFKBIB
   inhibitor: Active_IKK complex
189. Regulation_of_IKK_on_NFKBIE_using_Phosphorylation (phosphorylation): NonActive_NFKBIE => Active_NFKBIE
   inhibitor: Active_IKK complex
190. Regulation_of_IKK_on_NFKBIZ_using_Phosphorylation (phosphorylation): NonActive_NFKBIZ => Active_NFKBIZ
   inhibitor: Active_IKK complex
191. Regulation_of_IKK_on_NFKBID_using_Phosphorylation (phosphorylation): NonActive_NFKBID => Active_NFKBID
   inhibitor: Active_IKK complex
192. Regulation_of_MAPK4_on_STAT3_using_Phosphorylation (phosphorylation): NonActive_STAT3 => Active_STAT3
   catalyst: Active_MAPK4
193. Regulation_of_MAPK6_on_STAT3_using_Phosphorylation (phosphorylation): NonActive_STAT3 => Active_STAT3
   catalyst: Active_MAPK6
194. Regulation_of_MAPK7_on_STAT3_using_Phosphorylation (phosphorylation): NonActive_STAT3 => Active_STAT3
   catalyst: Active_MAPK7
195. Regulation_of_MAPK1_on_STAT3_using_Phosphorylation (phosphorylation): NonActive_STAT3 => Active_STAT3
   catalyst: Active_MAPK1
196. Regulation_of_MAPK8_on_TP53_using_Phosphorylation (phosphorylation): NonActive_TP53 => Active_TP53
   catalyst: Active_MAPK8
197. Regulation_of_MAPK9_on_TP53_using_Phosphorylation (phosphorylation): NonActive_TP53 => Active_TP53
   catalyst: Active_MAPK9
198. Regulation_of_MAPK10_on_TP53_using_Phosphorylation (phosphorylation): NonActive_TP53 => Active_TP53
   catalyst: Active_MAPK10
199. Regulation_of_MAP2K1_on_MAPK4_using_Phosphorylation (phosphorylation): NonActive_MAPK4 => Active_MAPK4
   catalyst: Active_MAP2K1
200. Regulation_of_MAP2K1_on_MAPK6_using_Phosphorylation (phosphorylation): NonActive_MAPK6 => Active_MAPK6
   catalyst: Active_MAP2K1
201. Regulation_of_MAP2K1_on_MAPK7_using_Phosphorylation (phosphorylation): NonActive_MAPK7 => Active_MAPK7
   catalyst: Active_MAP2K1
202. Regulation_of_MAP2K1_on_MAPK1_using_Phosphorylation (phosphorylation): NonActive_MAPK1 => Active_MAPK1
   catalyst: Active_MAP2K1
203. Regulation_of_PTPN6_on_MAPK8_using_Dephosphorylation (dephosphorylation): NonActive_MAPK8 => Active_MAPK8
   inhibitor: Active_PTPN6
204. Regulation_of_PTPN6_on_MAPK9_using_Dephosphorylation (dephosphorylation): NonActive_MAPK9 => Active_MAPK9
   inhibitor: Active_PTPN6
205. Regulation_of_PTPN6_on_MAPK10_using_Dephosphorylation (dephosphorylation): NonActive_MAPK10 => Active_MAPK10
   inhibitor: Active_PTPN6
206. Regulation_of_DIABLO_on_NAIP_using_Physical Interaction (conformational transition): NonActive_NAIP => Active_NAIP
   inhibitor: Active_DIABLO
207. Regulation_of_DIABLO_on_BIRC2_using_Physical Interaction (conformational transition): NonActive_BIRC2 => Active_BIRC2
   inhibitor: Active_DIABLO
208. Regulation_of_DIABLO_on_BIRC3_using_Physical Interaction (conformational transition): NonActive_BIRC3 => Active_BIRC3
   inhibitor: Active_DIABLO
209. Regulation_of_DIABLO_on_BIRC5_using_Physical Interaction (conformational transition): NonActive_BIRC5 => Active_BIRC5
   inhibitor: Active_DIABLO
210. Regulation_of_DIABLO_on_BIRC6_using_Physical Interaction (conformational transition): NonActive_BIRC6 => Active_BIRC6
   inhibitor: Active_DIABLO
211. Regulation_of_DIABLO_on_BIRC7_using_Physical Interaction (conformational transition): NonActive_BIRC7 => Active_BIRC7
   inhibitor: Active_DIABLO
212. Regulation_of_DIABLO_on_BIRC8_using_Physical Interaction (conformational transition): NonActive_BIRC8 => Active_BIRC8
   inhibitor: Active_DIABLO
213. Regulation_of_HTRA2_on_NAIP_using_Other: NonActive_NAIP => Active_NAIP
   inhibitor: Active_HTRA2
214. Regulation_of_HTRA2_on_BIRC2_using_Other: NonActive_BIRC2 => Active_BIRC2
   inhibitor: Active_HTRA2
215. Regulation_of_HTRA2_on_BIRC3_using_Other: NonActive_BIRC3 => Active_BIRC3
   inhibitor: Active_HTRA2
216. Regulation_of_HTRA2_on_XIAP_using_Other: NonActive_XIAP => Active_XIAP
   inhibitor: Active_HTRA2
217. Regulation_of_HTRA2_on_BIRC5_using_Other: NonActive_BIRC5 => Active_BIRC5
   inhibitor: Active_HTRA2
218. Regulation_of_HTRA2_on_BIRC6_using_Other: NonActive_BIRC6 => Active_BIRC6
   inhibitor: Active_HTRA2
219. Regulation_of_HTRA2_on_BIRC7_using_Other: NonActive_BIRC7 => Active_BIRC7
   inhibitor: Active_HTRA2
220. Regulation_of_HTRA2_on_BIRC8_using_Other: NonActive_BIRC8 => Active_BIRC8
   inhibitor: Active_HTRA2
221. Regulation_of_MAP2K7_on_MAPK8_using_Phosphorylation (phosphorylation): NonActive_MAPK8 => Active_MAPK8
   catalyst: Active_MAP2K7
222. Regulation_of_MAP2K7_on_MAPK9_using_Phosphorylation (phosphorylation): NonActive_MAPK9 => Active_MAPK9
   catalyst: Active_MAP2K7
223. Regulation_of_MAP2K7_on_MAPK10_using_Phosphorylation (phosphorylation): NonActive_MAPK10 => Active_MAPK10
   catalyst: Active_MAP2K7
224. Regulation_of_MAP2K4_on_MAPK8_using_Phosphorylation (phosphorylation): NonActive_MAPK8 => Active_MAPK8
   catalyst: Active_MAP2K4
225. Regulation_of_MAP2K4_on_MAPK9_using_Phosphorylation (phosphorylation): NonActive_MAPK9 => Active_MAPK9
   catalyst: Active_MAP2K4
226. Regulation_of_MAP2K4_on_MAPK10_using_Phosphorylation (phosphorylation): NonActive_MAPK10 => Active_MAPK10
   catalyst: Active_MAP2K4
227. Regulation_of_SMAD3-FOXOs_on_CDKN2A_using_Transcription Regulation (transcription): mRNA_CDKN2A => NonActive_CDKN2A
   catalyst: Active_SMAD3-FOXOs
228. Regulation_of_MYC_on_PMAIP1_using_Transcription Regulation (transcription): mRNA_PMAIP1 => Active_PMAIP1
   inhibitor: Active_MYC
229. Regulation_of_TP73_on_BBC3_using_Transcription Regulation (transcription): mRNA_BBC3 => Active_BBC3
   catalyst: Active_TP73
230. Regulation_of_MAPK8_on_BCL2L1_using_mRNA stability (translation): mRNA_BCL2L1 => NonActive_BCL2L1
   inhibitor: Active_MAPK8
231. Regulation_of_TP73_on_FAS_using_Transcription Regulation (transcription): mRNA_FAS => NonActive_FAS
   catalyst: Active_TP73
232. Regulation_of_EGR1_on_TP53_using_Transcription Regulation (transcription): mRNA_TP53 => NonActive_TP53
   catalyst: Active_EGR1
233. Regulation_of_EGR1_on_PTEN_using_Transcription Regulation (transcription): mRNA_PTEN => NonActive_PTEN
   catalyst: Active_EGR1
234. Regulation_of_TP53_on_BBC3_using_Transcription Regulation (transcription): mRNA_BBC3 => Active_BBC3
   catalyst: Active_TP53
235. Regulation_of_MYC_on_CDKN2A_using_Transcription Regulation (transcription): mRNA_CDKN2A => NonActive_CDKN2A
   catalyst: Active_MYC
236. Regulation_of_TP53_on_PTEN_using_Transcription Regulation (transcription): mRNA_PTEN => NonActive_PTEN
   catalyst: Active_TP53
237. Regulation_of_TP53_on_APAF1_using_Transcription Regulation (transcription): mRNA_APAF1 => NonActive_APAF1
   catalyst: Active_TP53
238. Regulation_of_TP53_on_BAX_using_Transcription Regulation (transcription): mRNA_BAX => NonActive_BAX
   catalyst: Active_TP53
239. Regulation_of_JUNB_on_BCL2_using_Transcription Regulation (transcription): mRNA_BCL2 => NonActive_BCL2
   inhibitor: Active_JUNB
240. Regulation_of_JUNB_on_BCL2L1_using_Transcription Regulation (transcription): mRNA_BCL2L1 => NonActive_BCL2L1
   inhibitor: Active_JUNB
241. Regulation_of_E2F1_on_TP73_using_Transcription Regulation (transcription): mRNA_TP73 => NonActive_TP73
   catalyst: Active_E2F1
242. Regulation_of_TP53_on_TP63_using_Transcription Regulation (transcription): mRNA_TP63 => NonActive_TP63
   catalyst: Active_TP53
243. Regulation_of_TP53_on_DAPK1_using_Transcription Regulation (transcription): mRNA_DAPK1 => NonActive_DAPK1
   catalyst: Active_TP53
244. Regulation_of_FOXO3_on_PIK3CA_using_Transcription Regulation (transcription): mRNA_PIK3CA => Active_PIK3CA
   catalyst: Active_FOXO3
245. Regulation_of_BAX_on_CASP12_using_Transcription Regulation (transcription): mRNA_CASP12 => Active_CASP12
   catalyst: Active_BAX
246. Regulation_of_NFkB_on_BIRC3_using_Transcription Regulation (transcription): mRNA_BIRC3 => NonActive_BIRC3
   catalyst: Active_Nuclear factor kappa-B
247. Regulation_of_E2F1_on_CDKN2A_using_Transcription Regulation (transcription): mRNA_CDKN2A => NonActive_CDKN2A
   catalyst: Active_E2F1
248. Regulation_of_NFkB_on_BIRC2_using_Transcription Regulation (transcription): mRNA_BIRC2 => NonActive_BIRC2
   catalyst: Active_Nuclear factor kappa-B
249. Regulation_of_MIR504_on_TP53_using_mRNA stability (translation): mRNA_TP53 => NonActive_TP53
   inhibitor: Active_MIR504
250. Regulation_of_NFkB_on_DUSP1_using_Transcription Regulation (transcription): mRNA_DUSP1 => Active_DUSP1
   catalyst: Active_Nuclear factor kappa-B
251. Regulation_of_EGR1_on_FASLG_using_Transcription Regulation (transcription): mRNA_FASLG => Active_FASLG
   catalyst: Active_EGR1
252. Regulation_of_TRIM28_on_BAX_using_Transcription Regulation (transcription): mRNA_BAX => NonActive_BAX
   inhibitor: Active_TRIM28
253. Regulation_of_TRIM28_on_BBC3_using_Transcription Regulation (transcription): mRNA_BBC3 => Active_BBC3
   inhibitor: Active_TRIM28
254. Regulation_of_TRIM28_on_PMAIP1_using_Transcription Regulation (transcription): mRNA_PMAIP1 => Active_PMAIP1
   inhibitor: Active_TRIM28
255. Regulation_of_DDIT3_on_BCL2_using_Transcription Regulation (transcription): mRNA_BCL2 => NonActive_BCL2
   inhibitor: Active_DDIT3
256. Regulation_of_NFkB_on_TNF_using_Transcription Regulation (transcription): mRNA_TNF => Active_TNF
   inhibitor: Active_Nuclear factor kappa-B
257. Regulation_of_E2F1_on_APAF1_using_Transcription Regulation (transcription): mRNA_APAF1 => NonActive_APAF1
   catalyst: Active_E2F1
258. Regulation_of_STAT3_on_BCL2L1_using_Transcription Regulation (transcription): mRNA_BCL2L1 => NonActive_BCL2L1
   catalyst: Active_STAT3
259. Regulation_of_STAT3_on_BCL2_using_Transcription Regulation (transcription): mRNA_BCL2 => NonActive_BCL2
   catalyst: Active_STAT3
260. Regulation_of_TP53_on_BID_using_Transcription Regulation (transcription): mRNA_BID => NonActive_BID
   catalyst: Active_TP53
261. Regulation_of_TP53_on_PMAIP1_using_Transcription Regulation (transcription): mRNA_PMAIP1 => Active_PMAIP1
   catalyst: Active_TP53
262. Regulation_of_MYC_on_PLAC8_using_Transcription Regulation (transcription): mRNA_PLAC8 => Active_PLAC8
   inhibitor: Active_MYC
263. Regulation_of_TP63_on_FAS_using_Transcription Regulation (transcription): mRNA_FAS => NonActive_FAS
   catalyst: Active_TP63
264. Regulation_of_TP53_on_BIRC5_using_Transcription Regulation (transcription): mRNA_BIRC5 => NonActive_BIRC5
   inhibitor: Active_TP53
265. Regulation_of_TP53_on_BIRC3_using_Transcription Regulation (transcription): mRNA_BIRC3 => NonActive_BIRC3
   inhibitor: Active_TP53
266. Regulation_of_HRAS_on_CDKN2A_using_Transcription Regulation (transcription): mRNA_CDKN2A => NonActive_CDKN2A
   catalyst: Active_HRAS
267. Regulation_of_NRAS_on_CDKN2A_using_Transcription Regulation (transcription): mRNA_CDKN2A => NonActive_CDKN2A
   catalyst: Active_NRAS
268. Regulation_of_KRAS_on_CDKN2A_using_Transcription Regulation (transcription): mRNA_CDKN2A => NonActive_CDKN2A
   catalyst: Active_KRAS
269. Regulation_of_TP53_on_MIR34A_using_Transcription Regulation (transcription): mRNA_MIR34A => Active_MIR34A
   catalyst: Active_TP53
270. Regulation_of_TP53_on_MIR34C_using_Transcription Regulation (transcription): mRNA_MIR34C => Active_MIR34C
   catalyst: Active_TP53
271. Regulation_of_TP53_on_MIR34B_using_Transcription Regulation (transcription): mRNA_MIR34B => Active_MIR34B
   catalyst: Active_TP53